benzyloxycarbonyl-isoleucyl-glutamyl(O-tert-butyl)-alanyl-leucinal
Homo sapiens, Comparative Toxicogenomics Database, MeSH C090535

Interactions in context:
- benzyloxycarbonyl-isoleucyl-glutamyl(O-tert-butyl)-alanyl-leucinal inhibits the reaction [Tetrachlorodibenzodioxin results in increased degradation of AHR protein] (PMID 10922479, 17445780)
- benzyloxycarbonyl-isoleucyl-glutamyl(O-tert-butyl)-alanyl-leucinal inhibits the reaction [tubocapsenolide A results in increased degradation of AKT1 protein] (PMID 18442981)
- benzyloxycarbonyl-isoleucyl-glutamyl(O-tert-butyl)-alanyl-leucinal inhibits the reaction [Lipopolysaccharides results in increased ubiquitination of and results in increased degradation of and results in decreased activity of CASP3 protein] (PMID 15454145)
- benzyloxycarbonyl-isoleucyl-glutamyl(O-tert-butyl)-alanyl-leucinal promotes the reaction [Deoxycholic Acid results in increased phosphorylation of NFKBIA protein] (PMID 17644113)
- benzyloxycarbonyl-isoleucyl-glutamyl(O-tert-butyl)-alanyl-leucinal inhibits the reaction [Deoxycholic Acid results in increased expression of PRKCB protein] (PMID 17644113)
- benzyloxycarbonyl-isoleucyl-glutamyl(O-tert-butyl)-alanyl-leucinal inhibits the reaction [Deoxycholic Acid results in increased localization of RELA protein] (PMID 17644113)
- benzyloxycarbonyl-isoleucyl-glutamyl(O-tert-butyl)-alanyl-leucinal inhibits the reaction [Cisplatin results in increased degradation of SLC31A1 protein] (PMID 17108132)

Effects on cell and tissue processes:
- benzyloxycarbonyl-isoleucyl-glutamyl(O-tert-butyl)-alanyl-leucinal results in decreased cell population proliferation, in Esophagus, Cell Line, Tumor (PMID 18790767)
